# 2-deoxy-D-ribofuranose 1-phosphate(2-)
Type: small molecule
Organism: Homo sapiens
Identifier: CHEBI:58576

Curated causal relations that act on it:
- PNP (Purine nucleoside phosphorylase) down-regulates the quantity of 2-deoxy-D-ribofuranose 1-phosphate(2-) (small molecule) by chemical modification.
  Evidence (PMID 35063692; Homo sapiens): Purine nucleoside phosphorylase (PNP) is a key enzyme in the purine salvage pathway. Inosine and guanosine and the respective deoxynucleosides are substrates of this enzyme. Adenosine and deoxyadenosine are mainly deaminated by adenosine deaminase respectively to inosine and deoxyinosine which are in turn catabolized by PNP
- UPP1 (Uridine phosphorylase 1) down-regulates the quantity of 2-deoxy-D-ribofuranose 1-phosphate(2-) (small molecule) by chemical modification.
  Evidence (PMID 21855639; Homo sapiens): Uridine phosphorylase (UPP) catalyzes the reversible conversion of uridine to uracil and ribose-1-phosphate and plays an important pharmacological role in activating fluoropyrimidine nucleoside chemotherapeutic agents such as 5-fluorouracil and capecitabine. Most vertebrate animals, including humans, possess two homologs of this enzyme (UPP1 & UPP2), of which UPP1 has been more thoroughly studied and is better characterized
- UPP2 (Uridine phosphorylase 2) down-regulates the quantity of 2-deoxy-D-ribofuranose 1-phosphate(2-) (small molecule) by chemical modification.
  Evidence (PMID 21855639; Homo sapiens): Uridine phosphorylase (UPP) catalyzes the reversible conversion of uridine to uracil and ribose-1-phosphate and plays an important pharmacological role in activating fluoropyrimidine nucleoside chemotherapeutic agents such as 5-fluorouracil and capecitabine. Most vertebrate animals, including humans, possess two homologs of this enzyme (UPP1 & UPP2), of which UPP1 has been more thoroughly studied and is better characterized